caldariellaquinol oxidase (H(+)-transporting)
Rhea reaction RHEA:36831

Enzyme classification: EC 7.1.1.4, caldariellaquinol oxidase (H(+)-transporting)
Equation: 2 caldariellaquinol + O2 + n H(+)(in) = 2 caldariellaquinone + 2 H2O + n H(+)(out)
Left side:
- 2 x caldariellaquinol: CHEBI:73388; formula C39H68O2S2, charge 0; SMILES CSc1c(CCC(C)CCCC(C)CCCC(C)CCCC(C)CCCC(C)CCCC(C)C)c(O)c2sccc2c1O
- O2 [dioxygen]: CHEBI:15379; formula O2, charge 0; SMILES O=O
- n x H(+) [hydron] (inside): CHEBI:15378; formula H, charge 1; SMILES [H+]
Right side:
- 2 x caldariellaquinone: CHEBI:73387; formula C39H66O2S2, charge 0; SMILES CSC1=C(CCC(C)CCCC(C)CCCC(C)CCCC(C)CCCC(C)CCCC(C)C)C(=O)c2sccc2C1=O
- 2 x H2O [water]: CHEBI:15377; formula H2O, charge 0; SMILES O
- n x H(+) [hydron] (outside): CHEBI:15378; formula H, charge 1; SMILES [H+]
Reaction SMILES (left to right): CSC1=C(O)C2=C(S/C=C\2)C(O)=C1CCC(C)CCCC(C)CCCC(C)CCCC(C)CCCC(C)CCCC(C)C.CSC1=C(O)C2=C(S/C=C\2)C(O)=C1CCC(C)CCCC(C)CCCC(C)CCCC(C)CCCC(C)CCCC(C)C.O=O.[H+].[H+].[H+].[H+].[H+]>>CSC1=C(CCC(C)CCCC(C)CCCC(C)CCCC(C)CCCC(C)CCCC(C)C)C(=O)C2=C(/C=C\S2)C1=O.CSC1=C(CCC(C)CCCC(C)CCCC(C)CCCC(C)CCCC(C)CCCC(C)C)C(=O)C2=C(/C=C\S2)C1=O.[H]O[H].[H]O[H].[H+].[H+].[H+].[H+].[H+]
Status: approved, transport across a membrane, chemically balanced.
Cross-references: MetaCyc TRANS-RXN-240; KEGG R10444

Literature: PMID:9079667, PMID:9023221
